A pathway in Danio rerio.

How the pathway is wired:
- Cry1 [nucleus] -> cry3 (cry2)
- Per2 [nucleus] -> nucleus

Also drawn, without a connecting line: herpud1; ucp3; ppp2cb; gstm (gstm.1); cast; ugp2b; per4 (per1b); psma4; cry1a; oazin (azin1b); cry1b; per2; cldn5a; sumol (sumo1); pigf; ppp1r3cb; tubb4b (tubb4bb); gfra1b; si:busm1-160c18.6 (mhc2d8.37a2); tab2; hspa8; qki2; clock (clocka) [nucleus]; dnaja1l; sumo3b; btg1; gstp1 (gstp1.2); eif4g2b; nckap1; tob1a; vapal; myf6 [nucleus]; g0s2; genx-3414; cebpb [nucleus]; dazap2; reverbb2 (nr1d2b) [nucleus]; idi1; rbpms [nucleus]; klf9 [nucleus]; hist1h2ba [nucleus]; etv6 [nucleus]; pura (puraa) [nucleus]; ncoa4 [nucleus]; sf3a3 [nucleus]; cbx3a [nucleus]; zfr [nucleus]

Members (48): cry2, tob1a, ppp2cb, nckap1, qki2, ucp3, nr1d2b, cebpb, herpud1, gfra1b, btg1, eif4g2b, klf9, vapal, bmal1a, cast, psma4, sf3a3, hist1h2ba, ppp1r3cb, cry1a, dnaja1, clocka, gstm.1, ncoa4, etv6, azin1b, cldn5a, hspa8, g0s2, sumo3b, cbx3a, myf6, pigf, dazap2, rbpms, idi1, ugp2b, mhc2d8.37a2, tab2, zfr, per2, sumo1, tubb4bb, gstp1.2, per1b, puraa, cry1b

Pathway name: Exercise-induced circadian regulation
Organism: Danio rerio. WikiPathways WP562.
Classified as: regulatory pathway

This pathway describes the exercise induced circadian regulation in zebrafish (Danio rerio).

Diagram labels: Protein Modification; Metabolism; mHrts Lvrsp; mHrts; mLvrp mSCNp; mLvrs; mHrts mLvrs; Per; mLvrs,p; Structural/Cytoskeleton; mHrts mLvrs,p; Cry; mHrts mLvrs,p mSCN; mSCNp; Signaling; Chaperone; mHrts mLvrs, mSCNp; mLvrp; LRE; E-Box; Other; Nucleus; Cell Cycle; mLvrs,p SCNp; Transcription; mHrts mLvrp; DNA/RNA Binding; mHrts mLvrs,p mSCNp
Notes on components:
- qki2: 95096_at (mouse)
- klf9: in human bteb1 is former name for klf9